(2E)-alpha-cericerene synthase
EC 4.2.3.219
Class: Lyases > Carbon-oxygen lyases > Acting on phosphates
Systematic name: geranylfarneyl-diphosphate diphosphate-lyase (cyclizing, (2E)-alpha-cericerene-forming)
Also called: EvSS

[Reaction]
  geranylfarnesyl diphosphate = (2E)-alpha-cericerene + diphosphate

[Reactions in KEGG]
  all-trans-Pentaprenyl diphosphate <=> (2E)-alpha-Cericerene + Diphosphate (R13235)

[Substrates]
  geranylfarnesyl diphosphate

[Products]
  (2E)-alpha-cericerene; diphosphate

[Comment]
  A sesterterpenoid synthase enzyme isolated from the fungus Aspergillus stellatus.

[History]
  EC 4.2.3.219 created 2023

[References]
  Qin B et al. An Unusual Chimeric Diterpene Synthase from Emericella variecolor and Its Functional Conversion into a Sesterterpene Synthase by Domain Swapping. Angew Chem Int Ed Engl 55:1658-61 (2016) PMID:26546087
